Pathway figure: MicroRNA-4500 Inhibits Migration, Invasion, and Angiogenesis of Breast Cancer Cells via RRM2-Dependent MAPK Signaling Pathway
Paper: MicroRNA-4500 Inhibits Migration, Invasion, and Angiogenesis of Breast Cancer Cells via RRM2-Dependent MAPK Signaling Pathway. Shaoying Li, et al. Mol Ther Nucleic Acids. 2020 Sep 4;21:278-289. PMC7330432, AF1
Text mining of the figure suggests these Homo sapiens genes: MIR4500, RRM2, PCNA, TIMP2

Caption: Figure.
